Organism: Homo sapiens
Source: DIANA-TarBase

Experimentally supported targets (63):
AMBP, ANKRD26, ANXA5, ARIH1, ATXN1L, BAZ2B, BEX3, BIRC6, CALU, CANX, CLCC1, COL4A2, COPS4, CPSF2, EEF1D, EIF3A, ELF2, EML5, ENPP2, FARSA, GLO1, HECTD1, HNRNPC, HUWE1, IDS,
KCNJ3, LMBRD1, MED13L, MED31, MRTFA, MYL6, NADK2, NRDC, PABPC3, PAXBP1, PCLO, PDGFC, PER1, PPP1CB, PRPF8, PTPN4, RSF1, SACS, SETD1B, SETX, SF3B2, SHCBP1L, SMARCC2, STAM2, SUGT1,
SYNJ1, SYT16, TFG, TGFB2, TMEM248, TTC17, UBR5, URI1, VAT1L, WAPL, WBP11, ZHX2, ZNF282

microRNA: hsa-miR-136-3p
